XXBOB

Functional roles, each with the reactions it catalyses.

Histidinol-phosphate aminotransferase (EC 2.6.1.9)
  rxn00493: 2-Oxoglutarate + L-Phenylalanine <=> L-Glutamate + Phenylpyruvate
  rxn00527: 2-Oxoglutarate + L-Tyrosine <=> L-Glutamate + p-hydroxyphenylpyruvate
  rxn02320: 2-Oxoglutarate + L-histidinol-phosphate <=> L-Glutamate + imidazole acetol-phosphate
ATP phosphoribosyltransferase (EC 2.4.2.17)
  rxn00789: ATP + H+ + PRPP => PPi + Phosphoribosyl-ATP
ATP phosphoribosyltransferase catalytic subunit (EC 2.4.2.17)
  rxn00789: ATP + H+ + PRPP => PPi + Phosphoribosyl-ATP
ATP phosphoribosyltransferase regulatory subunit (EC 2.4.2.17)
  rxn00789: ATP + H+ + PRPP => PPi + Phosphoribosyl-ATP
Phosphoribosyl-AMP cyclohydrolase (EC 3.5.4.19)
  rxn02834: H2O + Phosphoribosyl-ATP => PPi + 2 H+ + Phosphoribosyl-AMP
  rxn02835: H2O + Phosphoribosyl-AMP <=> phosphoribosylformiminoaicar-phosphate
Phosphoribosyl-ATP pyrophosphatase (EC 3.6.1.31)
  rxn02834: H2O + Phosphoribosyl-ATP => PPi + 2 H+ + Phosphoribosyl-AMP
  rxn02835: H2O + Phosphoribosyl-AMP <=> phosphoribosylformiminoaicar-phosphate
Phosphoribosylformimino-5-aminoimidazole carboxamide ribotide isomerase (EC 5.3.1.16)
  rxn03175: phosphoribosylformiminoaicar-phosphate <=> phosphoribulosylformimino-AICAR-phosphate
Imidazole glycerol phosphate synthase amidotransferase subunit (EC 2.4.2.-)
  rxn03135: L-Glutamine + phosphoribulosylformimino-AICAR-phosphate => L-Glutamate + D-erythro-imidazol-glycerol-phosphate + AICAR
Imidazole glycerol phosphate synthase cyclase subunit (EC 4.1.3.-)
  rxn03135: L-Glutamine + phosphoribulosylformimino-AICAR-phosphate => L-Glutamate + D-erythro-imidazol-glycerol-phosphate + AICAR
Imidazoleglycerol-phosphate dehydratase (EC 4.2.1.19)
  rxn02473: D-erythro-imidazol-glycerol-phosphate => H2O + imidazole acetol-phosphate
Histidinol-phosphatase (EC 3.1.3.15)
  rxn02160: H2O + H+ + L-histidinol-phosphate => Phosphate + L-Histidinol
Histidinol-phosphatase [alternative form] (EC 3.1.3.15)
  rxn02160: H2O + H+ + L-histidinol-phosphate => Phosphate + L-Histidinol
Histidinol dehydrogenase (EC 1.1.1.23)
  rxn00863: H2O + NAD + L-Histidinal => NADH + 3 H+ + L-Histidine
  rxn02159: NAD + L-Histidinol <=> NADH + 3 H+ + L-Histidinal

Class: Experimental Subsystems